Olfr1303 (MGI:MGI:3031137)
GO-CAM causal activity model. Organism: Mus musculus.

Annotated activities:
- Or4f7 acts causally upstream of or within sensory perception of smell [sequence orthology: PMID 14611657]
- Or4f7 acts causally upstream of or within G protein-coupled receptor signaling pathway [sequence orthology: PMID 14611657]
- Or4f7 has olfactory receptor activity [sequence orthology: PMID 14611657]
Other statements:
- Or4f7 (located in membrane) [sequence orthology: PMID 14611657]